References for The Archaeocin/Halocin H4 (HalH4) Family (TC 9.A.44)

Besse A., Peduzzi J., Rebuffat S. and Carre-Mlouka A. (2015). Antimicrobial peptides and proteins in the face of extremes: Lessons from archaeocins. Biochimie. 118:344-55.